Reactions and enzymes of one metabolic pathway
1. ATP + L-glutamate + methylamine = ADP + phosphate + N5-methyl-L-glutamine
   enzyme: glutamine synthetase (EC 6.3.1.2) [Homo sapiens GLUL; Mus musculus Glul; Saccharomyces cerevisiae S288C GLN1; Escherichia coli K-12 glnA; Arabidopsis thaliana GLN1-1, GLN1-2, GLN1-3, GLN1-4, GLN1-5, GLN2; Bacillus subtilis subsp. subtilis str. 168 glnA]; glutamate-cysteine ligase (EC 6.3.2.2) [Homo sapiens GCLC; Mus musculus Gclc; Saccharomyces cerevisiae S288C GSH1; Escherichia coli K-12 ybdK, gshA; Arabidopsis thaliana GSH1]; glutamate-methylamine ligase (EC 6.3.4.12)
   note: natural substrates
   ids: KEGG R01585; MetaCyc GLUTAMATE--METHYLAMINE-LIGASE-RXN; SABIO-RK 1735; BRENDA BR133
2. N-methyl-L-glutamate + acceptor + H2O = L-glutamate + formaldehyde + reduced acceptor
   enzyme: methylglutamate dehydrogenase (EC 1.5.99.5)
   note: natural substrates, generic
   ids: KEGG R00609; MetaCyc METHYLGUTAMATE-DEHYDROGENASE-RXN; BRENDA BR40352
3. N5-methyl-L-glutamine + L-glutamate + H2O = L-glutamate + N-methyl-L-glutamate + ammonium
   enzyme: methylamine-glutamate N-methyltransferase (EC 2.1.1.21)
   note: natural substrates
   ids: MetaCyc RXN-12902
Gene names in square brackets are Swiss-Prot proteins with that EC number.

Pathway: methylamine degradation II (MetaCyc pathway; reactions matched in BKMS-react)